Possible Homo sapiens genes, matched automatically to the figure's text: APC, GSK3B, CTNNB1, LRP6, LRP5

Caption: (i) Under basal conditions, the Wnt signaling pathway is kept inactive via the degradosome, which promotes the highly efficient phosphorylation of β-catenin to ultimately trigger its proteasomal degradation. (ii) The degradosome is formed via LLPS driven by multivalent interactions between the scaffold proteins Axin and APC, which recruit β-catenin, along with kinases such as GSKβ, as client proteins. (iii) When Wnt binds the cell-surface receptors Frizzled and LRP5/6, Axin gets recruited to Dishevelled oligomers at the plasma membrane, triggering LLPS of the Wnt signalosome (iv). Inhibition of GSK3β within the signalosome (not shown) allows β-catenin to accumulate in the cytosol and subsequently translocate into the nucleus (v), where β-catenin itself undergoes LLPS at transcriptional enhancers to induce target gene expression.
Paper: Liquid-liquid phase separation: Orchestrating cell signaling through time and space. Qi Su, et al. Mol Cell. ;81(20):4137-4146. PMC8541918, F4
Pathway figure: Compartmentation of the Wnt pathway by LLPS
